# Triterpenoid Biosynthesis (SMP0121207, PW122501)

Organism: Arabidopsis thaliana
Category: Metabolite Pathway / Metabolic

## Summary
Triterpenoids have 30 carbons and six isoprene units. They are derived from (S)-2,3-epoxysqualene. They may contain rings or be acyclic, depending on the bonds formed by the loss of the diphosphate group. First, the terpenoid backbone is synthesized, producing farnesyl pyrophosphate. Two molecules of farnesyl pyrophosphate then join together to form presqualene diphosphate, catalyzed by squalene synthase 1. Then, the same enzyme removes the pyrophosphate group and replaces it with a hydrogen ion, forming squalene. Squalene then undergoes oxidation of one of its bonds via squlene monooxygenase 1, to form (S)-2,3-epoxysqualene. This may then proceed to the steroid biosynthesis pathway or may react with an isomerase or lyase to form a chair-chair-chair-boat triterpenoid. Similarly, squalene may interact with an isomerase or lyase to form a chair-chair-chair-chair triterpenoid. After the backbone is complete, (S)-2,3-epoxysqualene can interact with many enzymes in order to form the triterpenoids. It can interact with camelliol C synthase to form camelliol C, thalianol synthase to form thalianol, baruol synthase to form baruol, tirucalladienol synthase to form tirucalla-7,24-dien-3-beta-ol, amyrun synthase LUP2 to form lupeol, alpha- and beta-amyrin synthases to form alpha- and beta-amyrin respectively. It can also interact with lupan-3beta,20-diol synthase to add a water molecule to form lupan-3beta,20-diol, alpha- and beta-seco-amyrin synthases to form alpha- and beta-seco-amyrin respectively, marneral synthase to form marneral, and finally arabidiol synthase to add a water molecule and form arabidiol.

## Reactions
1. Farnesyl pyrophosphate => Sesquiterpenoid; catalyst: sesquiterpene synthase (AT5G44630); EC 4.2.3.69
2. 2 Farnesyl pyrophosphate => Pyrophosphate + Presqualene diphosphate; catalyst: squalene synthase 1 (SQS1); in Endoplasmic Reticulum Membrane
3. NADPH + Presqualene diphosphate + Hydrogen Ion => Squalene + Pyrophosphate + NADP; catalyst: squalene synthase 1 (SQS1); in Endoplasmic Reticulum Membrane
4. Squalene => Chair-chair-chair-chair Triterpenoid; EC 4.2.1.-
5. Oxygen + Squalene + [Reduced NADPH---hemoprotein reductase] => Water + (S)-2,3-Epoxysqualene + [Oxidized NADPH---hemoprotein reductase]; catalyst: squalene monooxygenase 1 (XF1); EC 1.14.14.17; in Endoplasmic Reticulum Membrane
6. (S)-2,3-Epoxysqualene => Lupeol; catalyst: Amyrin synthase LUP2 (LUP2); EC 5.4.99.39,5.4.99.40, 5.4.99.41
7. (S)-2,3-Epoxysqualene => α-Amyrin; catalyst: Amyrin synthase LUP2 (LUP2); EC 5.4.99.39,5.4.99.40, 5.4.99.41
8. (S)-2,3-Epoxysqualene => β-Amyrin; catalyst: Beta-amyrin synthase (BAS); EC 5.4.99.39
9. (S)-2,3-Epoxysqualene => α-seco-amyrin; catalyst: Seco-amyrin synthase (AT1G78500)
10. Water + (S)-2,3-Epoxysqualene => Lupan-3β,20-diol; catalyst: Lupeol synthase 1 (LUP1); EC 4.2.1.128,5.4.99.41
11. Water + (S)-2,3-Epoxysqualene => Arabidiol; catalyst: Arabidiol synthase (PEN1); EC 4.2.1.124
12. (S)-2,3-Epoxysqualene => Camelliol C; catalyst: Camelliol C synthase (CAMS1); EC 5.4.99.38
13. (S)-2,3-Epoxysqualene => Marneral; catalyst: Marneral synthase (MRN1)
14. (S)-2,3-Epoxysqualene => Tirucalla-7,24-dien-3β-ol; catalyst: Tirucalladienol synthase (PEN3); EC 5.4.99.56
15. (S)-2,3-Epoxysqualene => β-seco-amyrin; catalyst: Seco-amyrin synthase (AT1G78500)
16. (S)-2,3-Epoxysqualene => Thalianol; catalyst: Thalianol synthase (THAS1); EC 5.4.99.31
17. (S)-2,3-Epoxysqualene => Baruol; catalyst: Baruol synthase (BARS1); EC 5.4.99.57

## Linked pathways
Steroid Biosynthesis via (S)-2,3-Epoxysqualene; Terpenoid Backbone Biosynthesis (SMP0121210) via Farnesyl pyrophosphate

## Proteins
squalene monooxygenase 1 (XF1, Q9SM02); squalene synthase 1 (SQS1, P53799); sesquiterpene synthase (AT5G44630, Q4KSH9); Tirucalladienol synthase (PEN3, Q9LVY2); Baruol synthase (BARS1, O23390); Thalianol synthase (THAS1, Q9FI37); Beta-amyrin synthase (BAS, B6EXY6); Amyrin synthase LUP2 (LUP2, Q8RWT0); Lupeol synthase 1 (LUP1, Q9C5M3); Seco-amyrin synthase (AT1G78500, Q9SYN1); Camelliol C synthase (CAMS1, P0C8Y0); Arabidiol synthase (PEN1, Q9FR95); Marneral synthase (MRN1, Q9FJV8)

## Metabolites
(S)-2,3-Epoxysqualene; Arabidiol; Baruol; Camelliol C; Chair-chair-chair-chair Triterpenoid; Farnesyl pyrophosphate; Hydrogen Ion; Lupan-3β,20-diol; Lupeol; Marneral; NADP; NADPH; Oxygen; Presqualene diphosphate; Pyrophosphate; Sesquiterpenoid; Squalene; Thalianol; Tirucalla-7,24-dien-3β-ol; Water; [Oxidized NADPH---hemoprotein reductase]; [Reduced NADPH---hemoprotein reductase]; α-Amyrin; α-seco-amyrin; β-Amyrin; β-seco-amyrin

## References
PMID 9371761, PMID 18363779, PMID 16579958, PMID 12011356, PMID 17226502, PMID 9442047, PMID 19030608, PMID 21876149, PMID 18356490, PMID 15148404, PMID 7892265, PMID 9363754